MNXR171520: reaction in the MetaNetX namespace

Reaction: 5-hydroxyuridine(34) in tRNA + S-adenosyl-L-methionine = 5-methoxyuridine(34) in tRNA + S-adenosyl-L-homocysteine
Not balanced or not checked.
Compounds:
- 5-hydroxyuridine(34) in tRNA (MNXM1090637; rheaG:13381)
- S-adenosyl-L-methionine (MNXM1363767; chebi:59789), C15H23N6O5S, charge 1, SMILES C[S+](CC[C@H]([NH3+])C(=O)[O-])C[C@H]1O[C@@H](N2C=NC3=C2N=CN=C3N)[C@H](O)[C@@H]1O
- 5-methoxyuridine(34) in tRNA (MNXM1091122; rheaG:15591)
- S-adenosyl-L-homocysteine (MNXM1102167; chebi:57856), C14H20N6O5S, charge 0, SMILES NC1=NC=NC2=C1N=CN2[C@@H]1O[C@H](CSCC[C@H]([NH3+])C(=O)[O-])[C@@H](O)[C@H]1O

The same reaction in each source database:
- Rhea 60524: 5-hydroxyuridine(34) in tRNA + S-adenosyl-L-methionine = 5-methoxyuridine(34) in tRNA + S-adenosyl-L-homocysteine + H(+)
